MUC19 (Homo sapiens): relations recorded in Comparative Toxicogenomics Database
Pathway Commons computed the links between genes from records about chemicals. Many just mean that two genes share a chemical or a treatment in the cited papers.

MUC19 has its expression controlled by NOG [PMID 27188386].
MUC19 is affected by (-)-demecolcine [PMID 23649840]; 1,8-cineole [PMID 26207629]; Aflatoxin B2 alpha [PMID 30157460]; N(alpha)-methyl-L-tryptophan [PMID 31054353]; S-(1,2-dichlorovinyl)-L-cysteine [PMID 35811015]; aflatoxin B1 [PMID 30157460]; all-trans-retinoic acid [PMID 21934132]; benzo[a]pyrene [PMID 22316170, 32234424]; benzo[e]pyrene [PMID 30157460]; dorsomorphin [PMID 27188386]; doxorubicin [PMID 30031762]; ethyl methanesulfonate [PMID 23649840]; formaldehyde [PMID 23649840]; lipopolysaccharide [PMID 35811015]; methapyrilene [PMID 30157460]; methyl methanesulfonate [PMID 23649840]; phenylmercury acetate [PMID 26272509, 27188386]; sodium arsenite [PMID 29301061]; sulforaphane [PMID 26833863]; valproic acid [PMID 24935251, 26272509, 27188386].